Bend5 (MGI:MGI:1914871)
Organism: Mus musculus
Type: Gene Ontology causal activity model

Annotated activities:
- Bend5 has no recorded molecular function [GO_REF:0000015]
Other statements:
- Bend5 (located in Golgi apparatus (part of testis)) [PMID 17662146]